oligochitosan
Rattus norvegicus, Comparative Toxicogenomics Database, MeSH C493484

Interactions in context:
- oligochitosan analog inhibits the reaction [Dietary Fats results in decreased phosphorylation of ACACA protein] (PMID 39577827)
- oligochitosan analog inhibits the reaction [Dietary Fats results in decreased expression of CPT1A protein] (PMID 39577827)
- oligochitosan analog inhibits the reaction [Dietary Fats results in increased expression of FASN protein] (PMID 39577827)
- oligochitosan inhibits the reaction [Dietary Fats results in increased expression of FASN protein] (PMID 39577827)
- oligochitosan analog inhibits the reaction [Dietary Fats results in decreased expression of PPARGC1A protein] (PMID 39577827)
- oligochitosan analog inhibits the reaction [Dietary Fats results in decreased expression of SIRT1 protein] (PMID 39577827)
- oligochitosan analog inhibits the reaction [Dietary Fats results in increased expression of SREBF1 protein] (PMID 39577827)
- oligochitosan analog inhibits the reaction [Dietary Fats results in decreased expression of UCP1 protein] (PMID 39577827)

Effects on cell and tissue processes:
- oligochitosan analog inhibits the reaction [Dietary Fats results in increased brown fat cell proliferation], in Adipose Tissue, Brown (PMID 39577827)
- oligochitosan analog inhibits the reaction [[Dietary Fats results in increased brown fat cell proliferation] which results in decreased expression of PPARGC1A protein], in Adipose Tissue, Brown (PMID 39577827)
- oligochitosan analog inhibits the reaction [[Dietary Fats results in increased brown fat cell proliferation] which results in decreased expression of SIRT1 protein], in Adipose Tissue, Brown (PMID 39577827)
- oligochitosan analog inhibits the reaction [[Dietary Fats results in increased brown fat cell proliferation] which results in decreased expression of UCP1 protein], in Adipose Tissue, Brown (PMID 39577827)
- oligochitosan analog inhibits the reaction [[Dietary Fats affects cholesterol metabolic process] which results in decreased abundance of Cholesterol, HDL], in Serum (PMID 39577827)
- oligochitosan analog inhibits the reaction [[Dietary Fats affects cholesterol metabolic process] which results in increased abundance of Cholesterol], in Feces (PMID 39577827)
- oligochitosan analog inhibits the reaction [[Dietary Fats affects cholesterol metabolic process] which results in increased abundance of Cholesterol], in Serum (PMID 39577827)
- oligochitosan analog inhibits the reaction [[Dietary Fats affects cholesterol metabolic process] which results in increased abundance of Cholesterol, LDL], in Serum (PMID 39577827)
- oligochitosan analog inhibits the reaction [Dietary Fats results in increased lipid droplet formation], in Adipose Tissue, White (PMID 39577827)
- oligochitosan inhibits the reaction [Dietary Fats results in increased lipid droplet formation], in Adipose Tissue, White (PMID 39577827)
- oligochitosan analog inhibits the reaction [Dietary Fats results in increased positive regulation of cell size], in Adipose Tissue, White (PMID 39577827)
- oligochitosan inhibits the reaction [Dietary Fats results in increased positive regulation of cell size], in Adipose Tissue, White (PMID 39577827)
- oligochitosan analog inhibits the reaction [[Dietary Fats results in increased triglyceride metabolic process] which results in increased abundance of Triglycerides], in Serum (PMID 39577827)
- oligochitosan analog inhibits the reaction [[Dietary Fats results in increased triglyceride metabolic process] which results in increased abundance of Triglycerides], in Adipose Tissue, White (PMID 39577827)
- oligochitosan inhibits the reaction [[Dietary Fats results in increased triglyceride metabolic process] which results in increased abundance of Triglycerides], in Adipose Tissue, White (PMID 39577827)
- oligochitosan analog inhibits the reaction [Dietary Fats results in increased white fat cell proliferation], in Epididymis, Adipose Tissue, White (PMID 39577827)
- oligochitosan analog inhibits the reaction [Dietary Fats results in increased white fat cell proliferation], in Mesentery, Adipose Tissue, White (PMID 39577827)
- oligochitosan analog inhibits the reaction [[Dietary Fats results in increased white fat cell proliferation] which results in decreased expression of PPARGC1A protein], in Epididymis, Adipose Tissue, White (PMID 39577827)
- oligochitosan analog inhibits the reaction [[Dietary Fats results in increased white fat cell proliferation] which results in decreased expression of SIRT1 protein], in Epididymis, Adipose Tissue, White (PMID 39577827)
